1-(1H-indol-3-yl)-9H-pyrido(3,4-b)indole
Gallus gallus, Comparative Toxicogenomics Database, MeSH C561449

1-(1H-indol-3-yl)-9H-pyrido(3,4-b)indole results in increased expression of mRNA:
- CYP1A1 (PMID 21722628)

1-(1H-indol-3-yl)-9H-pyrido(3,4-b)indole results in decreased expression of mRNA:
- PCK1 (PMID 21722628)
